Pathway figure: Inflammatory cytokine-associated idiosyncratic drug hepatotoxicity as a “network toxicity”
Paper: A multipathway phosphoproteomic signaling network model of idiosyncratic drug- and inflammatory cytokine-induced toxicity in human hepatocytes. Benjamin D. Cosgrove, et al. Conf Proc IEEE Eng Med Biol Soc. ;2009:5452-5455. PMC3998841, F2
Automatic matches of the figure's words to Homo sapiens gene names (unchecked): TNF, BID, BAX, CASP6

Caption: Inflammatory cytokine-associated idiosyncratic drug hepatotoxicity as a “network toxicity”. The multipathway modeling approach presented here suggests that an integration of multiple intracellular signaling pathway -- namely the MEK–ERK, mTOR–p70 S6K, Akt, and p38–HSP27 pathways -- activities is necessary for hepatocytes to specify death responses to hepatotoxic drug/cytokine co-treatment conditions. This provides motivation of the network-level consideration of multiple survival, stress, and apoptosis signaling pathways in evaluating the hepatotoxicity mechanisms of context-dependent hepatotoxic drugs. Schematic reproduced from [].
